Organism: Bos taurus

Pathways
Cardiolipin Biosynthesis CL(16:1(9Z)/18:1(9Z)/18:2(9Z,12Z)/18:1(9Z)) (SMP0077912); Cardiolipin Biosynthesis CL(16:1(9Z)/18:1(9Z)/18:2(9Z,12Z)/18:2(9Z,12Z)) (SMP0077913); Cardiolipin Biosynthesis CL(16:1(9Z)/18:1(9Z)/20:4(5Z,8Z,11Z,14Z)/16:1(9Z)) (SMP0077914); Cardiolipin Biosynthesis CL(16:1(9Z)/18:1(9Z)/20:4(5Z,8Z,11Z,14Z)/18:1(11Z)) (SMP0077915); Cardiolipin Biosynthesis CL(16:1(9Z)/18:1(9Z)/20:4(5Z,8Z,11Z,14Z)/18:1(9Z)) (SMP0077916); Cardiolipin Biosynthesis CL(16:1(9Z)/18:1(9Z)/20:4(5Z,8Z,11Z,14Z)/20:4(5Z,8Z,11Z,14Z)) (SMP0077917); Cardiolipin Biosynthesis CL(16:1(9Z)/18:1(9Z)/22:5(4Z,7Z,10Z,13Z,16Z)/16:1(9Z)) (SMP0077918); Cardiolipin Biosynthesis CL(16:1(9Z)/18:1(9Z)/22:5(4Z,7Z,10Z,13Z,16Z)/18:1(11Z)) (SMP0077919); Cardiolipin Biosynthesis CL(16:1(9Z)/18:1(9Z)/22:5(4Z,7Z,10Z,13Z,16Z)/18:1(9Z)) (SMP0077920); Cardiolipin Biosynthesis CL(16:1(9Z)/18:1(9Z)/22:5(4Z,7Z,10Z,13Z,16Z)/22:5(4Z,7Z,10Z,13Z,16Z)) (SMP0077921); Cardiolipin Biosynthesis CL(16:1(9Z)/18:1(9Z)/22:5(4Z,7Z,10Z,13Z,16Z)/22:5(7Z,10Z,13Z,16Z,19Z)) (SMP0077922); Cardiolipin Biosynthesis CL(16:1(9Z)/18:1(9Z)/22:5(7Z,10Z,13Z,16Z,19Z)/16:1(9Z)) (SMP0077923); Cardiolipin Biosynthesis CL(16:1(9Z)/18:1(9Z)/22:5(7Z,10Z,13Z,16Z,19Z)/18:1(11Z)) (SMP0077924); Cardiolipin Biosynthesis CL(16:1(9Z)/18:1(9Z)/22:5(7Z,10Z,13Z,16Z,19Z)/18:1(9Z)) (SMP0077925); Cardiolipin Biosynthesis CL(16:1(9Z)/18:1(9Z)/22:5(7Z,10Z,13Z,16Z,19Z)/22:5(4Z,7Z,10Z,13Z,16Z)) (SMP0077926); Cardiolipin Biosynthesis CL(16:1(9Z)/18:1(9Z)/22:5(7Z,10Z,13Z,16Z,19Z)/22:5(7Z,10Z,13Z,16Z,19Z)) (SMP0077927); Cardiolipin Biosynthesis CL(16:1(9Z)/18:1(9Z)/22:6(4Z,7Z,10Z,13Z,16Z,19Z)/16:1(9Z)) (SMP0077928); Cardiolipin Biosynthesis CL(16:1(9Z)/18:1(9Z)/22:6(4Z,7Z,10Z,13Z,16Z,19Z)/18:1(11Z)) (SMP0077929); Cardiolipin Biosynthesis CL(16:1(9Z)/18:1(9Z)/22:6(4Z,7Z,10Z,13Z,16Z,19Z)/18:1(9Z)) (SMP0077930); Cardiolipin Biosynthesis CL(16:1(9Z)/18:1(9Z)/22:6(4Z,7Z,10Z,13Z,16Z,19Z)/22:6(4Z,7Z,10Z,13Z,16Z,19Z)) (SMP0077931); Cardiolipin Biosynthesis CL(16:1(9Z)/18:2(9Z,12Z)/16:1(9Z)/18:2(9Z,12Z)) (SMP0077932); Cardiolipin Biosynthesis CL(16:1(9Z)/18:2(9Z,12Z)/16:1(9Z)/20:4(5Z,8Z,11Z,14Z)) (SMP0077933); Cardiolipin Biosynthesis CL(16:1(9Z)/18:2(9Z,12Z)/16:1(9Z)/22:5(4Z,7Z,10Z,13Z,16Z)) (SMP0077934); Cardiolipin Biosynthesis CL(16:1(9Z)/18:2(9Z,12Z)/16:1(9Z)/22:5(7Z,10Z,13Z,16Z,19Z)) (SMP0077935); Cardiolipin Biosynthesis CL(16:1(9Z)/18:2(9Z,12Z)/16:1(9Z)/22:6(4Z,7Z,10Z,13Z,16Z,19Z)) (SMP0077936); Cardiolipin Biosynthesis CL(16:1(9Z)/18:2(9Z,12Z)/18:1(11Z)/16:1(9Z)) (SMP0077937); Cardiolipin Biosynthesis CL(16:1(9Z)/18:2(9Z,12Z)/18:1(11Z)/18:1(11Z)) (SMP0077938); Cardiolipin Biosynthesis CL(16:1(9Z)/18:2(9Z,12Z)/18:1(11Z)/18:1(9Z)) (SMP0077939); Cardiolipin Biosynthesis CL(16:1(9Z)/18:2(9Z,12Z)/18:1(11Z)/18:2(9Z,12Z)) (SMP0077940); Cardiolipin Biosynthesis CL(16:1(9Z)/18:2(9Z,12Z)/18:1(9Z)/16:1(9Z)) (SMP0077941); Cardiolipin Biosynthesis CL(16:1(9Z)/18:2(9Z,12Z)/18:1(9Z)/18:1(11Z)) (SMP0077942); Cardiolipin Biosynthesis CL(16:1(9Z)/18:2(9Z,12Z)/18:1(9Z)/18:1(9Z)) (SMP0077943); Cardiolipin Biosynthesis CL(16:1(9Z)/18:2(9Z,12Z)/18:1(9Z)/18:2(9Z,12Z)) (SMP0077944); Cardiolipin Biosynthesis CL(16:1(9Z)/18:2(9Z,12Z)/18:2(9Z,12Z)/16:0) (SMP0077945); Cardiolipin Biosynthesis CL(16:1(9Z)/18:2(9Z,12Z)/18:2(9Z,12Z)/16:1(9Z)) (SMP0077946); Cardiolipin Biosynthesis CL(16:1(9Z)/18:2(9Z,12Z)/18:2(9Z,12Z)/18:0) (SMP0077947); Cardiolipin Biosynthesis CL(16:1(9Z)/18:2(9Z,12Z)/18:2(9Z,12Z)/18:1(11Z)) (SMP0077948); Cardiolipin Biosynthesis CL(16:1(9Z)/18:2(9Z,12Z)/18:2(9Z,12Z)/18:1(9Z)) (SMP0077949); Cardiolipin Biosynthesis CL(16:1(9Z)/18:2(9Z,12Z)/18:2(9Z,12Z)/18:2(9Z,12Z)) (SMP0077950); Cardiolipin Biosynthesis CL(16:1(9Z)/18:2(9Z,12Z)/18:2(9Z,12Z)/20:4(5Z,8Z,11Z,14Z)) (SMP0077951); Cardiolipin Biosynthesis CL(16:1(9Z)/18:2(9Z,12Z)/18:2(9Z,12Z)/22:5(4Z,7Z,10Z,13Z,16Z)) (SMP0077952); Cardiolipin Biosynthesis CL(16:1(9Z)/18:2(9Z,12Z)/18:2(9Z,12Z)/22:5(7Z,10Z,13Z,16Z,19Z)) (SMP0077953); Cardiolipin Biosynthesis CL(16:1(9Z)/18:2(9Z,12Z)/18:2(9Z,12Z)/22:6(4Z,7Z,10Z,13Z,16Z,19Z)) (SMP0077954); Cardiolipin Biosynthesis CL(16:1(9Z)/18:2(9Z,12Z)/20:4(5Z,8Z,11Z,14Z)/16:1(9Z)) (SMP0077955); Cardiolipin Biosynthesis CL(16:1(9Z)/18:2(9Z,12Z)/20:4(5Z,8Z,11Z,14Z)/18:2(9Z,12Z)) (SMP0077956); Cardiolipin Biosynthesis CL(16:1(9Z)/18:2(9Z,12Z)/20:4(5Z,8Z,11Z,14Z)/20:4(5Z,8Z,11Z,14Z)) (SMP0077957); Cardiolipin Biosynthesis CL(16:1(9Z)/18:2(9Z,12Z)/22:5(4Z,7Z,10Z,13Z,16Z)/16:1(9Z)) (SMP0077958); Cardiolipin Biosynthesis CL(16:1(9Z)/18:2(9Z,12Z)/22:5(4Z,7Z,10Z,13Z,16Z)/18:2(9Z,12Z)) (SMP0077959); Cardiolipin Biosynthesis CL(16:1(9Z)/18:2(9Z,12Z)/22:5(4Z,7Z,10Z,13Z,16Z)/22:5(4Z,7Z,10Z,13Z,16Z)) (SMP0077960); Cardiolipin Biosynthesis CL(16:1(9Z)/18:2(9Z,12Z)/22:5(4Z,7Z,10Z,13Z,16Z)/22:5(7Z,10Z,13Z,16Z,19Z)) (SMP0077961); Cardiolipin Biosynthesis CL(16:1(9Z)/18:2(9Z,12Z)/22:5(7Z,10Z,13Z,16Z,19Z)/16:1(9Z)) (SMP0077962); Cardiolipin Biosynthesis CL(16:1(9Z)/18:2(9Z,12Z)/22:5(7Z,10Z,13Z,16Z,19Z)/18:2(9Z,12Z)) (SMP0077963); Cardiolipin Biosynthesis CL(16:1(9Z)/18:2(9Z,12Z)/22:5(7Z,10Z,13Z,16Z,19Z)/22:5(4Z,7Z,10Z,13Z,16Z)) (SMP0077964); Cardiolipin Biosynthesis CL(16:1(9Z)/18:2(9Z,12Z)/22:5(7Z,10Z,13Z,16Z,19Z)/22:5(7Z,10Z,13Z,16Z,19Z)) (SMP0077965); Cardiolipin Biosynthesis CL(16:1(9Z)/18:2(9Z,12Z)/22:6(4Z,7Z,10Z,13Z,16Z,19Z)/16:1(9Z)) (SMP0077966); Cardiolipin Biosynthesis CL(16:1(9Z)/18:2(9Z,12Z)/22:6(4Z,7Z,10Z,13Z,16Z,19Z)/18:2(9Z,12Z)) (SMP0077967); Cardiolipin Biosynthesis CL(16:1(9Z)/18:2(9Z,12Z)/22:6(4Z,7Z,10Z,13Z,16Z,19Z)/22:6(4Z,7Z,10Z,13Z,16Z,19Z)) (SMP0077968); Cardiolipin Biosynthesis CL(16:1(9Z)/20:4(5Z,8Z,11Z,14Z)/16:1(9Z)/20:4(5Z,8Z,11Z,14Z)) (SMP0077969); Cardiolipin Biosynthesis CL(16:1(9Z)/20:4(5Z,8Z,11Z,14Z)/16:1(9Z)/22:5(4Z,7Z,10Z,13Z,16Z)) (SMP0077970); Cardiolipin Biosynthesis CL(16:1(9Z)/20:4(5Z,8Z,11Z,14Z)/16:1(9Z)/22:5(7Z,10Z,13Z,16Z,19Z)) (SMP0077971); Cardiolipin Biosynthesis CL(16:1(9Z)/20:4(5Z,8Z,11Z,14Z)/16:1(9Z)/22:6(4Z,7Z,10Z,13Z,16Z,19Z)) (SMP0077972); Cardiolipin Biosynthesis CL(16:1(9Z)/20:4(5Z,8Z,11Z,14Z)/18:1(11Z)/16:1(9Z)) (SMP0077973); Cardiolipin Biosynthesis CL(16:1(9Z)/20:4(5Z,8Z,11Z,14Z)/18:1(11Z)/18:1(11Z)) (SMP0077974); Cardiolipin Biosynthesis CL(16:1(9Z)/20:4(5Z,8Z,11Z,14Z)/18:1(11Z)/18:1(9Z)) (SMP0077975); Cardiolipin Biosynthesis CL(16:1(9Z)/20:4(5Z,8Z,11Z,14Z)/18:1(11Z)/20:4(5Z,8Z,11Z,14Z)) (SMP0077976); Cardiolipin Biosynthesis CL(16:1(9Z)/20:4(5Z,8Z,11Z,14Z)/18:1(9Z)/16:1(9Z)) (SMP0077977); Cardiolipin Biosynthesis CL(16:1(9Z)/20:4(5Z,8Z,11Z,14Z)/18:1(9Z)/18:1(11Z)) (SMP0077978); Cardiolipin Biosynthesis CL(16:1(9Z)/20:4(5Z,8Z,11Z,14Z)/18:1(9Z)/18:1(9Z)) (SMP0077979); Cardiolipin Biosynthesis CL(16:1(9Z)/20:4(5Z,8Z,11Z,14Z)/18:1(9Z)/20:4(5Z,8Z,11Z,14Z)) (SMP0077980); Cardiolipin Biosynthesis CL(16:1(9Z)/20:4(5Z,8Z,11Z,14Z)/18:2(9Z,12Z)/16:1(9Z)) (SMP0077981); Cardiolipin Biosynthesis CL(16:1(9Z)/20:4(5Z,8Z,11Z,14Z)/18:2(9Z,12Z)/18:2(9Z,12Z)) (SMP0077982); Cardiolipin Biosynthesis CL(16:1(9Z)/20:4(5Z,8Z,11Z,14Z)/18:2(9Z,12Z)/20:4(5Z,8Z,11Z,14Z)) (SMP0077983); Cardiolipin Biosynthesis CL(16:1(9Z)/20:4(5Z,8Z,11Z,14Z)/20:4(5Z,8Z,11Z,14Z)/16:0) (SMP0077984); Cardiolipin Biosynthesis CL(16:1(9Z)/20:4(5Z,8Z,11Z,14Z)/20:4(5Z,8Z,11Z,14Z)/16:1(9Z)) (SMP0077985); Cardiolipin Biosynthesis CL(16:1(9Z)/20:4(5Z,8Z,11Z,14Z)/20:4(5Z,8Z,11Z,14Z)/18:0) (SMP0077986); Cardiolipin Biosynthesis CL(16:1(9Z)/20:4(5Z,8Z,11Z,14Z)/20:4(5Z,8Z,11Z,14Z)/18:1(11Z)) (SMP0077987); Cardiolipin Biosynthesis CL(16:1(9Z)/20:4(5Z,8Z,11Z,14Z)/20:4(5Z,8Z,11Z,14Z)/18:1(9Z)) (SMP0077988); Cardiolipin Biosynthesis CL(16:1(9Z)/20:4(5Z,8Z,11Z,14Z)/20:4(5Z,8Z,11Z,14Z)/18:2(9Z,12Z)) (SMP0077989); Cardiolipin Biosynthesis CL(16:1(9Z)/20:4(5Z,8Z,11Z,14Z)/20:4(5Z,8Z,11Z,14Z)/20:4(5Z,8Z,11Z,14Z)) (SMP0077990); Cardiolipin Biosynthesis CL(16:1(9Z)/20:4(5Z,8Z,11Z,14Z)/20:4(5Z,8Z,11Z,14Z)/22:5(4Z,7Z,10Z,13Z,16Z)) (SMP0077991); Cardiolipin Biosynthesis CL(16:1(9Z)/20:4(5Z,8Z,11Z,14Z)/20:4(5Z,8Z,11Z,14Z)/22:5(7Z,10Z,13Z,16Z,19Z)) (SMP0077992); Cardiolipin Biosynthesis CL(16:1(9Z)/20:4(5Z,8Z,11Z,14Z)/20:4(5Z,8Z,11Z,14Z)/22:6(4Z,7Z,10Z,13Z,16Z,19Z)) (SMP0077993); Cardiolipin Biosynthesis CL(16:1(9Z)/20:4(5Z,8Z,11Z,14Z)/22:5(4Z,7Z,10Z,13Z,16Z)/16:1(9Z)) (SMP0077994); Cardiolipin Biosynthesis CL(16:1(9Z)/20:4(5Z,8Z,11Z,14Z)/22:5(4Z,7Z,10Z,13Z,16Z)/20:4(5Z,8Z,11Z,14Z)) (SMP0077995); Cardiolipin Biosynthesis CL(16:1(9Z)/20:4(5Z,8Z,11Z,14Z)/22:5(4Z,7Z,10Z,13Z,16Z)/22:5(4Z,7Z,10Z,13Z,16Z)) (SMP0077996); Cardiolipin Biosynthesis CL(16:1(9Z)/20:4(5Z,8Z,11Z,14Z)/22:5(4Z,7Z,10Z,13Z,16Z)/22:5(7Z,10Z,13Z,16Z,19Z)) (SMP0077997); Cardiolipin Biosynthesis CL(16:1(9Z)/20:4(5Z,8Z,11Z,14Z)/22:5(7Z,10Z,13Z,16Z,19Z)/16:1(9Z)) (SMP0077998); Cardiolipin Biosynthesis CL(16:1(9Z)/20:4(5Z,8Z,11Z,14Z)/22:5(7Z,10Z,13Z,16Z,19Z)/20:4(5Z,8Z,11Z,14Z)) (SMP0077999); Cardiolipin Biosynthesis CL(16:1(9Z)/20:4(5Z,8Z,11Z,14Z)/22:5(7Z,10Z,13Z,16Z,19Z)/22:5(4Z,7Z,10Z,13Z,16Z)) (SMP0078000); Cardiolipin Biosynthesis CL(16:1(9Z)/20:4(5Z,8Z,11Z,14Z)/22:5(7Z,10Z,13Z,16Z,19Z)/22:5(7Z,10Z,13Z,16Z,19Z)) (SMP0078001); Cardiolipin Biosynthesis CL(16:1(9Z)/20:4(5Z,8Z,11Z,14Z)/22:6(4Z,7Z,10Z,13Z,16Z,19Z)/16:1(9Z)) (SMP0078002); Cardiolipin Biosynthesis CL(16:1(9Z)/20:4(5Z,8Z,11Z,14Z)/22:6(4Z,7Z,10Z,13Z,16Z,19Z)/20:4(5Z,8Z,11Z,14Z)) (SMP0078003); Cardiolipin Biosynthesis CL(16:1(9Z)/20:4(5Z,8Z,11Z,14Z)/22:6(4Z,7Z,10Z,13Z,16Z,19Z)/22:6(4Z,7Z,10Z,13Z,16Z,19Z)) (SMP0078004); Cardiolipin Biosynthesis CL(16:1(9Z)/22:5(4Z,7Z,10Z,13Z,16Z)/16:1(9Z)/22:5(4Z,7Z,10Z,13Z,16Z)) (SMP0078005); Cardiolipin Biosynthesis CL(16:1(9Z)/22:5(4Z,7Z,10Z,13Z,16Z)/16:1(9Z)/22:5(7Z,10Z,13Z,16Z,19Z)) (SMP0078006); Cardiolipin Biosynthesis CL(16:1(9Z)/22:5(4Z,7Z,10Z,13Z,16Z)/16:1(9Z)/22:6(4Z,7Z,10Z,13Z,16Z,19Z)) (SMP0078007); Cardiolipin Biosynthesis CL(16:1(9Z)/22:5(4Z,7Z,10Z,13Z,16Z)/18:1(11Z)/16:1(9Z)) (SMP0078008); Cardiolipin Biosynthesis CL(16:1(9Z)/22:5(4Z,7Z,10Z,13Z,16Z)/18:1(11Z)/18:1(11Z)) (SMP0078009); Cardiolipin Biosynthesis CL(16:1(9Z)/22:5(4Z,7Z,10Z,13Z,16Z)/18:1(11Z)/18:1(9Z)) (SMP0078010); Cardiolipin Biosynthesis CL(16:1(9Z)/22:5(4Z,7Z,10Z,13Z,16Z)/18:1(11Z)/22:5(4Z,7Z,10Z,13Z,16Z)) (SMP0078011); Cardiolipin Biosynthesis CL(16:1(9Z)/22:5(4Z,7Z,10Z,13Z,16Z)/18:1(11Z)/22:5(7Z,10Z,13Z,16Z,19Z)) (SMP0078012); Cardiolipin Biosynthesis CL(16:1(9Z)/22:5(4Z,7Z,10Z,13Z,16Z)/18:1(9Z)/16:1(9Z)) (SMP0078013); Cardiolipin Biosynthesis CL(16:1(9Z)/22:5(4Z,7Z,10Z,13Z,16Z)/18:1(9Z)/18:1(11Z)) (SMP0078014); Cardiolipin Biosynthesis CL(16:1(9Z)/22:5(4Z,7Z,10Z,13Z,16Z)/18:1(9Z)/18:1(9Z)) (SMP0078015); Cardiolipin Biosynthesis CL(16:1(9Z)/22:5(4Z,7Z,10Z,13Z,16Z)/18:1(9Z)/22:5(4Z,7Z,10Z,13Z,16Z)) (SMP0078016); Cardiolipin Biosynthesis CL(16:1(9Z)/22:5(4Z,7Z,10Z,13Z,16Z)/18:1(9Z)/22:5(7Z,10Z,13Z,16Z,19Z)) (SMP0078017); Cardiolipin Biosynthesis CL(16:1(9Z)/22:5(4Z,7Z,10Z,13Z,16Z)/18:2(9Z,12Z)/16:1(9Z)) (SMP0078018); Cardiolipin Biosynthesis CL(16:1(9Z)/22:5(4Z,7Z,10Z,13Z,16Z)/18:2(9Z,12Z)/18:2(9Z,12Z)) (SMP0078019); Cardiolipin Biosynthesis CL(16:1(9Z)/22:5(4Z,7Z,10Z,13Z,16Z)/18:2(9Z,12Z)/22:5(4Z,7Z,10Z,13Z,16Z)) (SMP0078020); Cardiolipin Biosynthesis CL(16:1(9Z)/22:5(4Z,7Z,10Z,13Z,16Z)/18:2(9Z,12Z)/22:5(7Z,10Z,13Z,16Z,19Z)) (SMP0078021); Cardiolipin Biosynthesis CL(16:1(9Z)/22:5(4Z,7Z,10Z,13Z,16Z)/20:4(5Z,8Z,11Z,14Z)/16:1(9Z)) (SMP0078022); Cardiolipin Biosynthesis CL(16:1(9Z)/22:5(4Z,7Z,10Z,13Z,16Z)/20:4(5Z,8Z,11Z,14Z)/20:4(5Z,8Z,11Z,14Z)) (SMP0078023); Cardiolipin Biosynthesis CL(16:1(9Z)/22:5(4Z,7Z,10Z,13Z,16Z)/20:4(5Z,8Z,11Z,14Z)/22:5(4Z,7Z,10Z,13Z,16Z)) (SMP0078024); Cardiolipin Biosynthesis CL(16:1(9Z)/22:5(4Z,7Z,10Z,13Z,16Z)/20:4(5Z,8Z,11Z,14Z)/22:5(7Z,10Z,13Z,16Z,19Z)) (SMP0078025); Cardiolipin Biosynthesis CL(16:1(9Z)/22:5(4Z,7Z,10Z,13Z,16Z)/22:5(4Z,7Z,10Z,13Z,16Z)/16:0) (SMP0078026); Cardiolipin Biosynthesis CL(16:1(9Z)/22:5(4Z,7Z,10Z,13Z,16Z)/22:5(4Z,7Z,10Z,13Z,16Z)/16:1(9Z)) (SMP0078027); Cardiolipin Biosynthesis CL(16:1(9Z)/22:5(4Z,7Z,10Z,13Z,16Z)/22:5(4Z,7Z,10Z,13Z,16Z)/18:0) (SMP0078028); Cardiolipin Biosynthesis CL(16:1(9Z)/22:5(4Z,7Z,10Z,13Z,16Z)/22:5(4Z,7Z,10Z,13Z,16Z)/18:1(11Z)) (SMP0078029); Cardiolipin Biosynthesis CL(16:1(9Z)/22:5(4Z,7Z,10Z,13Z,16Z)/22:5(4Z,7Z,10Z,13Z,16Z)/18:1(9Z)) (SMP0078030); Cardiolipin Biosynthesis CL(16:1(9Z)/22:5(4Z,7Z,10Z,13Z,16Z)/22:5(4Z,7Z,10Z,13Z,16Z)/18:2(9Z,12Z)) (SMP0078031); Cardiolipin Biosynthesis CL(16:1(9Z)/22:5(4Z,7Z,10Z,13Z,16Z)/22:5(4Z,7Z,10Z,13Z,16Z)/20:4(5Z,8Z,11Z,14Z)) (SMP0078032); Cardiolipin Biosynthesis CL(16:1(9Z)/22:5(4Z,7Z,10Z,13Z,16Z)/22:5(4Z,7Z,10Z,13Z,16Z)/22:5(4Z,7Z,10Z,13Z,16Z)) (SMP0078033); Cardiolipin Biosynthesis CL(16:1(9Z)/22:5(4Z,7Z,10Z,13Z,16Z)/22:5(4Z,7Z,10Z,13Z,16Z)/22:5(7Z,10Z,13Z,16Z,19Z)) (SMP0078034); Cardiolipin Biosynthesis CL(16:1(9Z)/22:5(4Z,7Z,10Z,13Z,16Z)/22:5(4Z,7Z,10Z,13Z,16Z)/22:6(4Z,7Z,10Z,13Z,16Z,19Z)) (SMP0078035); Cardiolipin Biosynthesis CL(16:1(9Z)/22:5(4Z,7Z,10Z,13Z,16Z)/22:5(7Z,10Z,13Z,16Z,19Z)/16:0) (SMP0078036); Cardiolipin Biosynthesis CL(16:1(9Z)/22:5(4Z,7Z,10Z,13Z,16Z)/22:5(7Z,10Z,13Z,16Z,19Z)/16:1(9Z)) (SMP0078037); Cardiolipin Biosynthesis CL(16:1(9Z)/22:5(4Z,7Z,10Z,13Z,16Z)/22:5(7Z,10Z,13Z,16Z,19Z)/18:0) (SMP0078038); Cardiolipin Biosynthesis CL(16:1(9Z)/22:5(4Z,7Z,10Z,13Z,16Z)/22:5(7Z,10Z,13Z,16Z,19Z)/18:1(11Z)) (SMP0078039); Cardiolipin Biosynthesis CL(16:1(9Z)/22:5(4Z,7Z,10Z,13Z,16Z)/22:5(7Z,10Z,13Z,16Z,19Z)/18:1(9Z)) (SMP0078040); Cardiolipin Biosynthesis CL(16:1(9Z)/22:5(4Z,7Z,10Z,13Z,16Z)/22:5(7Z,10Z,13Z,16Z,19Z)/18:2(9Z,12Z)) (SMP0078041); Cardiolipin Biosynthesis CL(16:1(9Z)/22:5(4Z,7Z,10Z,13Z,16Z)/22:5(7Z,10Z,13Z,16Z,19Z)/20:4(5Z,8Z,11Z,14Z)) (SMP0078042); Cardiolipin Biosynthesis CL(16:1(9Z)/22:5(4Z,7Z,10Z,13Z,16Z)/22:5(7Z,10Z,13Z,16Z,19Z)/22:5(4Z,7Z,10Z,13Z,16Z)) (SMP0078043); Cardiolipin Biosynthesis CL(16:1(9Z)/22:5(4Z,7Z,10Z,13Z,16Z)/22:5(7Z,10Z,13Z,16Z,19Z)/22:5(7Z,10Z,13Z,16Z,19Z)) (SMP0078044); Cardiolipin Biosynthesis CL(16:1(9Z)/22:5(4Z,7Z,10Z,13Z,16Z)/22:5(7Z,10Z,13Z,16Z,19Z)/22:6(4Z,7Z,10Z,13Z,16Z,19Z)) (SMP0078045); Cardiolipin Biosynthesis CL(16:1(9Z)/22:5(4Z,7Z,10Z,13Z,16Z)/22:6(4Z,7Z,10Z,13Z,16Z,19Z)/16:1(9Z)) (SMP0078046); Cardiolipin Biosynthesis CL(16:1(9Z)/22:5(4Z,7Z,10Z,13Z,16Z)/22:6(4Z,7Z,10Z,13Z,16Z,19Z)/22:5(4Z,7Z,10Z,13Z,16Z)) (SMP0078047); Cardiolipin Biosynthesis CL(16:1(9Z)/22:5(4Z,7Z,10Z,13Z,16Z)/22:6(4Z,7Z,10Z,13Z,16Z,19Z)/22:5(7Z,10Z,13Z,16Z,19Z)) (SMP0078048); Cardiolipin Biosynthesis CL(16:1(9Z)/22:5(4Z,7Z,10Z,13Z,16Z)/22:6(4Z,7Z,10Z,13Z,16Z,19Z)/22:6(4Z,7Z,10Z,13Z,16Z,19Z)) (SMP0078049); Cardiolipin Biosynthesis CL(16:1(9Z)/22:5(7Z,10Z,13Z,16Z,19Z)/16:1(9Z)/22:5(7Z,10Z,13Z,16Z,19Z)) (SMP0078050); Cardiolipin Biosynthesis CL(16:1(9Z)/22:5(7Z,10Z,13Z,16Z,19Z)/16:1(9Z)/22:6(4Z,7Z,10Z,13Z,16Z,19Z)) (SMP0078051); Cardiolipin Biosynthesis CL(16:1(9Z)/22:5(7Z,10Z,13Z,16Z,19Z)/18:1(11Z)/16:1(9Z)) (SMP0078052); Cardiolipin Biosynthesis CL(16:1(9Z)/22:5(7Z,10Z,13Z,16Z,19Z)/18:1(11Z)/18:1(11Z)) (SMP0078053); Cardiolipin Biosynthesis CL(16:1(9Z)/22:5(7Z,10Z,13Z,16Z,19Z)/18:1(11Z)/18:1(9Z)) (SMP0078054); Cardiolipin Biosynthesis CL(16:1(9Z)/22:5(7Z,10Z,13Z,16Z,19Z)/18:1(11Z)/22:5(4Z,7Z,10Z,13Z,16Z)) (SMP0078055); Cardiolipin Biosynthesis CL(16:1(9Z)/22:5(7Z,10Z,13Z,16Z,19Z)/18:1(11Z)/22:5(7Z,10Z,13Z,16Z,19Z)) (SMP0078056); Cardiolipin Biosynthesis CL(16:1(9Z)/22:5(7Z,10Z,13Z,16Z,19Z)/18:1(9Z)/16:1(9Z)) (SMP0078057); Cardiolipin Biosynthesis CL(16:1(9Z)/22:5(7Z,10Z,13Z,16Z,19Z)/18:1(9Z)/18:1(11Z)) (SMP0078058); Cardiolipin Biosynthesis CL(16:1(9Z)/22:5(7Z,10Z,13Z,16Z,19Z)/18:1(9Z)/18:1(9Z)) (SMP0078059); Cardiolipin Biosynthesis CL(16:1(9Z)/22:5(7Z,10Z,13Z,16Z,19Z)/18:1(9Z)/22:5(4Z,7Z,10Z,13Z,16Z)) (SMP0078060); Cardiolipin Biosynthesis CL(16:1(9Z)/22:5(7Z,10Z,13Z,16Z,19Z)/18:1(9Z)/22:5(7Z,10Z,13Z,16Z,19Z)) (SMP0078061); Cardiolipin Biosynthesis CL(16:1(9Z)/22:5(7Z,10Z,13Z,16Z,19Z)/18:2(9Z,12Z)/16:1(9Z)) (SMP0078062); Cardiolipin Biosynthesis CL(16:1(9Z)/22:5(7Z,10Z,13Z,16Z,19Z)/18:2(9Z,12Z)/18:2(9Z,12Z)) (SMP0078063); Cardiolipin Biosynthesis CL(16:1(9Z)/22:5(7Z,10Z,13Z,16Z,19Z)/18:2(9Z,12Z)/22:5(4Z,7Z,10Z,13Z,16Z)) (SMP0078064); Cardiolipin Biosynthesis CL(16:1(9Z)/22:5(7Z,10Z,13Z,16Z,19Z)/18:2(9Z,12Z)/22:5(7Z,10Z,13Z,16Z,19Z)) (SMP0078065); Cardiolipin Biosynthesis CL(16:1(9Z)/22:5(7Z,10Z,13Z,16Z,19Z)/20:4(5Z,8Z,11Z,14Z)/16:1(9Z)) (SMP0078066); Cardiolipin Biosynthesis CL(16:1(9Z)/22:5(7Z,10Z,13Z,16Z,19Z)/20:4(5Z,8Z,11Z,14Z)/20:4(5Z,8Z,11Z,14Z)) (SMP0078067); Cardiolipin Biosynthesis CL(16:1(9Z)/22:5(7Z,10Z,13Z,16Z,19Z)/20:4(5Z,8Z,11Z,14Z)/22:5(4Z,7Z,10Z,13Z,16Z)) (SMP0078068); Cardiolipin Biosynthesis CL(16:1(9Z)/22:5(7Z,10Z,13Z,16Z,19Z)/20:4(5Z,8Z,11Z,14Z)/22:5(7Z,10Z,13Z,16Z,19Z)) (SMP0078069); Cardiolipin Biosynthesis CL(16:1(9Z)/22:5(7Z,10Z,13Z,16Z,19Z)/22:5(4Z,7Z,10Z,13Z,16Z)/16:0) (SMP0078070); Cardiolipin Biosynthesis CL(16:1(9Z)/22:5(7Z,10Z,13Z,16Z,19Z)/22:5(4Z,7Z,10Z,13Z,16Z)/16:1(9Z)) (SMP0078071); Cardiolipin Biosynthesis CL(16:1(9Z)/22:5(7Z,10Z,13Z,16Z,19Z)/22:5(4Z,7Z,10Z,13Z,16Z)/18:0) (SMP0078072); Cardiolipin Biosynthesis CL(16:1(9Z)/22:5(7Z,10Z,13Z,16Z,19Z)/22:5(4Z,7Z,10Z,13Z,16Z)/18:1(11Z)) (SMP0078073); Cardiolipin Biosynthesis CL(16:1(9Z)/22:5(7Z,10Z,13Z,16Z,19Z)/22:5(4Z,7Z,10Z,13Z,16Z)/18:1(9Z)) (SMP0078074); Cardiolipin Biosynthesis CL(16:1(9Z)/22:5(7Z,10Z,13Z,16Z,19Z)/22:5(4Z,7Z,10Z,13Z,16Z)/18:2(9Z,12Z)) (SMP0078075); Cardiolipin Biosynthesis CL(16:1(9Z)/22:5(7Z,10Z,13Z,16Z,19Z)/22:5(4Z,7Z,10Z,13Z,16Z)/20:4(5Z,8Z,11Z,14Z)) (SMP0078076); Cardiolipin Biosynthesis CL(16:1(9Z)/22:5(7Z,10Z,13Z,16Z,19Z)/22:5(4Z,7Z,10Z,13Z,16Z)/22:5(4Z,7Z,10Z,13Z,16Z)) (SMP0078077); Cardiolipin Biosynthesis CL(16:1(9Z)/22:5(7Z,10Z,13Z,16Z,19Z)/22:5(4Z,7Z,10Z,13Z,16Z)/22:5(7Z,10Z,13Z,16Z,19Z)) (SMP0078078); Cardiolipin Biosynthesis CL(16:1(9Z)/22:5(7Z,10Z,13Z,16Z,19Z)/22:5(4Z,7Z,10Z,13Z,16Z)/22:6(4Z,7Z,10Z,13Z,16Z,19Z)) (SMP0078079); Cardiolipin Biosynthesis CL(16:1(9Z)/22:5(7Z,10Z,13Z,16Z,19Z)/22:5(7Z,10Z,13Z,16Z,19Z)/16:0) (SMP0078080); Cardiolipin Biosynthesis CL(16:1(9Z)/22:5(7Z,10Z,13Z,16Z,19Z)/22:5(7Z,10Z,13Z,16Z,19Z)/16:1(9Z)) (SMP0078081); Cardiolipin Biosynthesis CL(16:1(9Z)/22:5(7Z,10Z,13Z,16Z,19Z)/22:5(7Z,10Z,13Z,16Z,19Z)/18:0) (SMP0078082); Cardiolipin Biosynthesis CL(16:1(9Z)/22:5(7Z,10Z,13Z,16Z,19Z)/22:5(7Z,10Z,13Z,16Z,19Z)/18:1(11Z)) (SMP0078083); Cardiolipin Biosynthesis CL(16:1(9Z)/22:5(7Z,10Z,13Z,16Z,19Z)/22:5(7Z,10Z,13Z,16Z,19Z)/18:1(9Z)) (SMP0078084); Cardiolipin Biosynthesis CL(16:1(9Z)/22:5(7Z,10Z,13Z,16Z,19Z)/22:5(7Z,10Z,13Z,16Z,19Z)/18:2(9Z,12Z)) (SMP0078085); Cardiolipin Biosynthesis CL(16:1(9Z)/22:5(7Z,10Z,13Z,16Z,19Z)/22:5(7Z,10Z,13Z,16Z,19Z)/20:4(5Z,8Z,11Z,14Z)) (SMP0078086); Cardiolipin Biosynthesis CL(16:1(9Z)/22:5(7Z,10Z,13Z,16Z,19Z)/22:5(7Z,10Z,13Z,16Z,19Z)/22:5(4Z,7Z,10Z,13Z,16Z)) (SMP0078087); Cardiolipin Biosynthesis CL(16:1(9Z)/22:5(7Z,10Z,13Z,16Z,19Z)/22:5(7Z,10Z,13Z,16Z,19Z)/22:5(7Z,10Z,13Z,16Z,19Z)) (SMP0078088); Cardiolipin Biosynthesis CL(16:1(9Z)/22:5(7Z,10Z,13Z,16Z,19Z)/22:5(7Z,10Z,13Z,16Z,19Z)/22:6(4Z,7Z,10Z,13Z,16Z,19Z)) (SMP0078089); Cardiolipin Biosynthesis CL(16:1(9Z)/22:5(7Z,10Z,13Z,16Z,19Z)/22:6(4Z,7Z,10Z,13Z,16Z,19Z)/16:1(9Z)) (SMP0078090); Cardiolipin Biosynthesis CL(16:1(9Z)/22:5(7Z,10Z,13Z,16Z,19Z)/22:6(4Z,7Z,10Z,13Z,16Z,19Z)/22:5(4Z,7Z,10Z,13Z,16Z)) (SMP0078091); Cardiolipin Biosynthesis CL(16:1(9Z)/22:5(7Z,10Z,13Z,16Z,19Z)/22:6(4Z,7Z,10Z,13Z,16Z,19Z)/22:5(7Z,10Z,13Z,16Z,19Z)) (SMP0078092); Cardiolipin Biosynthesis CL(16:1(9Z)/22:5(7Z,10Z,13Z,16Z,19Z)/22:6(4Z,7Z,10Z,13Z,16Z,19Z)/22:6(4Z,7Z,10Z,13Z,16Z,19Z)) (SMP0078093); Cardiolipin Biosynthesis CL(16:1(9Z)/22:6(4Z,7Z,10Z,13Z,16Z,19Z)/16:1(9Z)/22:6(4Z,7Z,10Z,13Z,16Z,19Z)) (SMP0078094); Cardiolipin Biosynthesis CL(16:1(9Z)/22:6(4Z,7Z,10Z,13Z,16Z,19Z)/18:1(11Z)/16:1(9Z)) (SMP0078095); Cardiolipin Biosynthesis CL(16:1(9Z)/22:6(4Z,7Z,10Z,13Z,16Z,19Z)/18:1(11Z)/18:1(11Z)) (SMP0078096); Cardiolipin Biosynthesis CL(16:1(9Z)/22:6(4Z,7Z,10Z,13Z,16Z,19Z)/18:1(11Z)/18:1(9Z)) (SMP0078097); Cardiolipin Biosynthesis CL(16:1(9Z)/22:6(4Z,7Z,10Z,13Z,16Z,19Z)/18:1(11Z)/22:6(4Z,7Z,10Z,13Z,16Z,19Z)) (SMP0078098); Cardiolipin Biosynthesis CL(16:1(9Z)/22:6(4Z,7Z,10Z,13Z,16Z,19Z)/18:1(9Z)/16:1(9Z)) (SMP0078099); Cardiolipin Biosynthesis CL(16:1(9Z)/22:6(4Z,7Z,10Z,13Z,16Z,19Z)/18:1(9Z)/18:1(11Z)) (SMP0078100); Cardiolipin Biosynthesis CL(16:1(9Z)/22:6(4Z,7Z,10Z,13Z,16Z,19Z)/18:1(9Z)/18:1(9Z)) (SMP0078101); Cardiolipin Biosynthesis CL(16:1(9Z)/22:6(4Z,7Z,10Z,13Z,16Z,19Z)/18:1(9Z)/22:6(4Z,7Z,10Z,13Z,16Z,19Z)) (SMP0078102); Cardiolipin Biosynthesis CL(16:1(9Z)/22:6(4Z,7Z,10Z,13Z,16Z,19Z)/18:2(9Z,12Z)/16:1(9Z)) (SMP0078103); Cardiolipin Biosynthesis CL(16:1(9Z)/22:6(4Z,7Z,10Z,13Z,16Z,19Z)/18:2(9Z,12Z)/18:2(9Z,12Z)) (SMP0078104); Cardiolipin Biosynthesis CL(16:1(9Z)/22:6(4Z,7Z,10Z,13Z,16Z,19Z)/18:2(9Z,12Z)/22:6(4Z,7Z,10Z,13Z,16Z,19Z)) (SMP0078105); Cardiolipin Biosynthesis CL(16:1(9Z)/22:6(4Z,7Z,10Z,13Z,16Z,19Z)/20:4(5Z,8Z,11Z,14Z)/16:1(9Z)) (SMP0078106); Cardiolipin Biosynthesis CL(16:1(9Z)/22:6(4Z,7Z,10Z,13Z,16Z,19Z)/20:4(5Z,8Z,11Z,14Z)/20:4(5Z,8Z,11Z,14Z)) (SMP0078107); Cardiolipin Biosynthesis CL(16:1(9Z)/22:6(4Z,7Z,10Z,13Z,16Z,19Z)/20:4(5Z,8Z,11Z,14Z)/22:6(4Z,7Z,10Z,13Z,16Z,19Z)) (SMP0078108); Cardiolipin Biosynthesis CL(16:1(9Z)/22:6(4Z,7Z,10Z,13Z,16Z,19Z)/22:5(4Z,7Z,10Z,13Z,16Z)/16:1(9Z)) (SMP0078109); Cardiolipin Biosynthesis CL(16:1(9Z)/22:6(4Z,7Z,10Z,13Z,16Z,19Z)/22:5(4Z,7Z,10Z,13Z,16Z)/22:5(4Z,7Z,10Z,13Z,16Z)) (SMP0078110); Cardiolipin Biosynthesis CL(16:1(9Z)/22:6(4Z,7Z,10Z,13Z,16Z,19Z)/22:5(4Z,7Z,10Z,13Z,16Z)/22:5(7Z,10Z,13Z,16Z,19Z)) (SMP0078111)

Protein: Dihydroxyacetone phosphate acyltransferase (gene GNPAT, UniProt A4IF87, BMDBP00212) (part 4 of 47)